Reaction: H(+) (MNXM1) [side 1] + PA(18:1(9Z)/18:3(9Z,12Z,15Z)) (MNXM32558) [side 2] + ADP (MNXM40333) [side 1] + phosphate (MNXM9) [side 1] = PA(18:1(9Z)/18:3(9Z,12Z,15Z)) (MNXM32558) [side 1] + ATP (MNXM3) [side 1] + H2O (WATER) [side 1]
Mass and charge balanced. Transport between compartments.
Compounds:
- H(+) (MNXM1; mnx:PROTON), H, charge 1, SMILES [H+]
- PA(18:1(9Z)/18:3(9Z,12Z,15Z)) (MNXM32558; chebi:170168), C39H69O8P, charge 0, SMILES CC/C=C\C/C=C\C/C=C\CCCCCCCC(=O)O[C@H](COC(=O)CCCCCCC/C=C\CCCCCCCC)COP(=O)(O)O
- ADP (MNXM40333; chebi:456216), C10H12N5O10P2, charge -3, SMILES NC1=NC=NC2=C1N=CN2[C@@H]1O[C@H](COP(=O)([O-])OP(=O)([O-])[O-])[C@@H](O)[C@H]1O
- phosphate (MNXM9; chebi:43474), HO4P, charge -2, SMILES [H]OP(=O)([O-])[O-]
- ATP (MNXM3; chebi:30616), C10H12N5O13P3, charge -4, SMILES NC1=NC=NC2=C1N=CN2[C@@H]1O[C@H](COP(=O)([O-])OP(=O)([O-])OP(=O)([O-])[O-])[C@@H](O)[C@H]1O
- H2O (WATER; mnx:WATER), H2O, charge 0, SMILES [H]O[H]

The same reaction in each source database:
- ModelSEED: H2O [inside] + ATP [inside] + 1-(9Z-octadecenoyl)-2-(9Z,12Z,15Z-octadecatrienoyl)-sn-glycero-3-phosphate [inside] = ADP [inside] + Phosphate [inside] + H+ [inside] + 1-(9Z-octadecenoyl)-2-(9Z,12Z,15Z-octadecatrienoyl)-sn-glycero-3-phosphate [outside]

Names: Mg2+-ATPase; 3.6.3.1-RXN.ce.metaexp.CPD-8272_CPD-8272; ATP phosphohydrolase (phospholipid-flipping); aminophospholipid-transporting ATPase; flippase; phospholipid-translocating ATPase
EC numbers: 3.6.3.1 (Transferred entry: 7.6.2.1)
Source identifiers: ModelSEED rxn18236
MetaNetX MNXR174563
